WTAP: pathway-derived functional interactions
Reactome functional interaction network. Organism: Homo sapiens.

WTAP acts on [catalysis] GTF2F1, GTF2F2, NCBP1, NCBP2, POLR2A, POLR2B, POLR2C, POLR2D, POLR2E, POLR2F, POLR2G, POLR2H, POLR2I, POLR2J, POLR2K, POLR2L.
WTAP is functionally linked, without direction, to [same complex] METTL14, METTL3.